Caption: BR biosynthetic pathways in tomato seedlings. The solid arrows indicate the biosynthetic steps that have been demonstrated. The dotted arrows indicate the biosynthetic steps that have yet to be verified. The presence of BRs with an asterisk has not been demonstrated in plants.
Paper: Novel Biosynthetic Pathway of Castasterone from Cholesterol in Tomato. Tae-Wuk Kim, et al. Plant Physiol. 2004 Jul;135(3):1231-1242. PMC519043, F1
Pathway figure: BR biosynthetic pathways in tomato seedlings
